MNXR112114: dehypoxanthine futalosine:S-adenosyl-L-methionine oxidoreductase (cyclizing)

Reaction: 5'-deoxyadenosine + H(+) + cyclic dehypoxanthinylfutalosinate + L-methionine = S-adenosyl-L-methionine + dehypoxanthine futalosine
Mass and charge balanced.
EC numbers: 1.21.98.1 (cyclic dehypoxanthinyl futalosine synthase); 1.21.99.2 (Transferred entry: 1.21.98.1)

The same reaction in each source database:
- KEGG R08588 (dehypoxanthine futalosine:S-adenosyl-L-methionine oxidoreductase (cyclizing)): Dehypoxanthine futalosine + S-Adenosyl-L-methionine <=> Cyclic dehypoxanthine futalosine + 5'-Deoxyadenosine + L-Methionine
- MetaCyc RXN-10620: S-adenosyl-L-methionine + dehypoxanthine futalosine => cyclic dehypoxanthine futalosine + L-methionine + 5'-deoxyadenosine + H+
- Rhea 33083: dehypoxanthine futalosine + S-adenosyl-L-methionine = cyclic dehypoxanthinylfutalosinate + 5'-deoxyadenosine + L-methionine + H(+)
- ModelSEED rxn39912 (dehypoxanthine futalosine:S-adenosyl-L-methionine oxidoreductase (cyclizing)): S-Adenosyl-L-methionine + Dehypoxanthine futalosine = L-Methionine + H+ + 5'-Deoxyadenosine + Cyclic de-hypoxanthine futalosine
- VMH DXFTOR: S-Adenosyl-L-methionine + Dehypoxanthine futalosinate => h + 5-Deoxyadenosine + L-methionine + Cyclic dehypoxanthine futalosine
